Perhexiline
Canis lupus familiaris, Comparative Toxicogenomics Database, MeSH D010480

Effects on cell and tissue processes:
- Perhexiline results in decreased regulation of blood pressure, in Aorta (PMID 6806507)
- Perhexiline results in decreased regulation of heart rate, in Heart (PMID 439004)
